A glycan

Properties
* Composition: (GlcNAc)1 (Gro)1 (ManNAc)1 (Rib-ol)2 (*)1 (P)3 (PP-Und)1

Pathways
* Teichoic acid biosynthesis (map00552)

Name of this glycan: PolyRboP-WTA
KEGG glycan G13169
Also called: (GlcNAc)1 (Gro)1 (ManNAc)1 (Rib-ol)2 (*)1 (P)3 (PP-Und)1

Comment
* Same as: C21504

References
* Brown S et al. Staphylococcus aureus and Bacillus subtilis W23 make polyribitol wall teichoic acids using different enzymatic pathways. Chem Biol 17:1101-10 (2010) PMID:21035733
